Reaction: 1 2 Diacyl sn glycerol nC181d9 (MNXM1092760) [side 1] = 1 2 Diacyl sn glycerol nC181d9 (MNXM1092760) [side 2]
Mass and charge balanced. Transport between compartments.
Compounds:
- 1 2 Diacyl sn glycerol nC181d9 (MNXM1092760; biggM:dag181d9)

The same reaction in each source database:
- BiGG: 1 2 Diacyl sn glycerol  nC181d9 [model boundary] = 1 2 Diacyl sn glycerol  nC181d9 [extracellular]

Names: 1 2 Diacyl sn glycerol nC181d9 exchange

Source identifiers: BiGG EX_dag181d9_e
MetaNetX MNXR156740
